MNXR145179: reaction in the MetaNetX namespace

Reaction: 9 PMF [side 1] + 5 Heterodisulfide [side 1] + 5 Methanophenazine (reduced) [side 1] = 9 PMF [side 2] + 5 coenzyme M [side 1] + 5 Methanophenazine (oxidized) [side 1] + 5 coenzyme B [side 1]
Not balanced or not checked. Transport between compartments.

The same reaction in each source database:
- BiGG HDR: 1.8 H+ [extracellular] + Coenzyme b [cytosol] + Coenzyme m [cytosol] + Methanophenazine (oxidized) [cytosol] = 1.8 H+ [cytosol] + Methanophenazine (reduced) [cytosol] + Heterodisulfide [cytosol]
